LPS lipid A biosynthesis in Shewanella sp. (strain MR-4)

Class: Bacterial outer membrane biogenesis

Member: Bifunctional protein GlmU, gene glmU (Shewmr4_3923), UniProt Q0HD81, EC 2.7.7.23, 2.3.1.157
  alpha-D-glucosamine 1-phosphate + acetyl-CoA = N-acetyl-alpha-D-glucosamine 1-phosphate + CoA + H(+) [RHEA:13725]
  N-acetyl-alpha-D-glucosamine 1-phosphate + UTP + H(+) = UDP-N-acetyl-alpha-D-glucosamine + diphosphate [RHEA:13509]
  Cofactors: Mg(2+)
  Location: Cytoplasm
  Function: Catalyzes the last two sequential reactions in the de novo biosynthetic pathway for UDP-N-acetylglucosamine (UDP-GlcNAc). The C-terminal domain catalyzes the transfer of acetyl group from acetyl coenzyme A to glucosamine-1-phosphate (GlcN-1-P) to produce N-acetylglucosamine-1-phosphate (GlcNAc-1-P), which is converted into UDP-GlcNAc by the transfer of uridine 5-monophosphate (from uridine 5-triphosphate), a reaction catalyzed by the N-terminal domain.
  Evidence for the pathway: by sequence model
Member: Lipid-A-disaccharide synthase, gene lpxB (Shewmr4_2628), UniProt Q0HGW8, EC 2.4.1.182
  a lipid X + a UDP-2-N,3-O-bis[(3R)-3-hydroxyacyl]-alpha-D-glucosamine = a lipid A disaccharide + UDP + H(+) [RHEA:67828]
  Evidence for the pathway: by sequence model
Member: UDP-3-O-acylglucosamine N-acyltransferase, gene lpxD (Shewmr4_2631), UniProt Q0HGW5, EC 2.3.1.191
  a UDP-3-O-[(3R)-3-hydroxyacyl]-alpha-D-glucosamine + a (3R)-hydroxyacyl-[ACP] = a UDP-2-N,3-O-bis[(3R)-3-hydroxyacyl]-alpha-D-glucosamine + holo-[ACP] + H(+) [RHEA:53836]
  Function: Catalyzes the N-acylation of UDP-3-O-acylglucosamine using 3-hydroxyacyl-ACP as the acyl donor. Is involved in the biosynthesis of lipid A, a phosphorylated glycolipid that anchors the lipopolysaccharide to the outer membrane of the cell.
  Evidence for the pathway: by sequence model
